MTX1LP (Homo sapiens): relations recorded in Comparative Toxicogenomics Database

MTX1LP is affected by acrylamide [PMID 32763439].